lysO
Escherichia coli K-12 MG1655, RegulonDB 14.5

Location: 913958-914857, reverse strand
Promoter sequences: the transcription start is the capital letter

Genes in order:
1. lysO (b0874): L-lysine/thialysine exporter

Transcription units:
- lysO, from promoter lysOp (sigma70), start -38 from lysO, sequence cataacatttccttttaattgcaactttactcgtccttccgctttcagtagtgtgtcatcGcgcatttcgacttcatcttt; repressed by ArgR-L-arginine. Weak evidence.
